Noradrenalin and dopamine reuptake inhibitor (NDRI)
KEGG drug group DG03059

## Class
Neuropsychiatric agent

## Members
Bupropion
D07591  Bupropion (INN)
D00817  Bupropion hydrochloride (JAN/USP)  <US>
D07938  Bupropion hydrobromide (USAN)  <US>
Sorliamfetol
D11315  Solriamfetol (USAN)
D11328  Solriamfetol hydrochloride (USAN)  <US>
Centanafadine
D10697  Centanafadine (USAN/INN)
D10698  Centanafadine hydrochloride (USAN)
Dasotraline
D10700  Dasotraline (USAN/INN)
D10870  Dasotraline hydrochloride (USAN)
D05663  Pyrovalerone hydrochloride (USAN)
D05692  Radafaxine hydrochloride (USAN)
